Reaction: (S)-6-Hydroxynicotine + Oxygen <=> 5-(N-Methyl-4,5-dihydro-1H-pyrrol-2-yl)pyridin-2-ol + Hydrogen peroxide
KEGG reaction R11048

Equation
(S)-6-Hydroxynicotine + Oxygen <=> 5-(N-Methyl-4,5-dihydro-1H-pyrrol-2-yl)pyridin-2-ol + Hydrogen peroxide

Compounds
- Oxygen (C00007, O2)
- Hydrogen peroxide (C00027, H2O2)
- (S)-6-Hydroxynicotine (C01056, C10H14N2O)
- 5-(N-Methyl-4,5-dihydro-1H-pyrrol-2-yl)pyridin-2-ol (C21075, C10H12N2O)

Substrate-product pairs
- Oxygen / Hydrogen peroxide (RC02755)
- (S)-6-Hydroxynicotine / 5-(N-Methyl-4,5-dihydro-1H-pyrrol-2-yl)pyridin-2-ol (RC03336)

Pathways
- Metabolic pathways (map01100)

Enzymes
- (S)-6-hydroxynicotine oxidase (EC 1.5.3.5)

Orthologs
- (S)-6-hydroxynicotine oxidase (nctB, 6-hlno, K19826)

Comment
- the first step of two-step reaction (see R03202, R11048+R11049)

Cross-references
- RHEA: 46979 46999
